MNXR202156: S-adenosyl-L-methionine:5-dehydro-6-demethoxy-6-hydroxyfumagillol 6-O-methyltransferase

Reaction: S-adenosyl-L-homocysteine (MNXM1102167) + 5-dehydrofumagillol (MNXM1378106) + H(+) (MNXM1) = S-adenosyl-L-methionine (MNXM1363767) + 5-dehydro-6-demethoxy-6-hydroxyfumagillol (MNXM1378288)
Mass and charge balanced.
Compounds:
- S-adenosyl-L-homocysteine (MNXM1102167; chebi:57856), C14H20N6O5S, charge 0, SMILES NC1=NC=NC2=C1N=CN2[C@@H]1O[C@H](CSCC[C@H]([NH3+])C(=O)[O-])[C@@H](O)[C@H]1O
- 5-dehydrofumagillol (MNXM1378106; chebi:193165), C16H24O4, charge 0, SMILES CO[C@@H]1C(=O)CC[C@]2(CO2)[C@H]1[C@@]1(C)O[C@@H]1CC=C(C)C
- H(+) (MNXM1; mnx:PROTON), H, charge 1, SMILES [H+]
- S-adenosyl-L-methionine (MNXM1363767; chebi:59789), C15H23N6O5S, charge 1, SMILES C[S+](CC[C@H]([NH3+])C(=O)[O-])C[C@H]1O[C@@H](N2C=NC3=C2N=CN=C3N)[C@H](O)[C@@H]1O
- 5-dehydro-6-demethoxy-6-hydroxyfumagillol (MNXM1378288; chebi:193518), C15H22O4, charge 0, SMILES CC(C)=CC[C@H]1O[C@]1(C)[C@H]1[C@H](O)C(=O)CC[C@]12CO2
EC numbers: 2.1.1.387 (5-dehydro-6-demethoxy-6-hydroxyfumagillol O-methyltransferase)

The same reaction in each source database:
- KEGG R13123 (S-adenosyl-L-methionine:5-dehydro-6-demethoxy-6-hydroxyfumagillol 6-O-methyltransferase): S-Adenosyl-L-methionine + 5-Dehydro-6-demethoxy-6-hydroxyfumagillol <=> S-Adenosyl-L-homocysteine + 5-Dehydrofumagillol
- MetaCyc RXN-23554: S-adenosyl-L-methionine + 5-dehydro-6-demethoxy-6-hydroxyfumagillol => 5-dehydrofumagillol + S-adenosyl-L-homocysteine + H+
- Rhea 74711: 5-dehydro-6-demethoxy-6-hydroxyfumagillol + S-adenosyl-L-methionine = 5-dehydrofumagillol + S-adenosyl-L-homocysteine + H(+)
